Sulcatone (cpd04501) in ModelSEED biochemistry

formula C8H14O, charge 0, mass 126.0; SMILES CC(=O)CCC=C(C)C; InChIKey UHEPJGULSIKKTP-UHFFFAOYSA-N

Synonyms: 6-Methyl-5-hepten-2-one; 6-Methylhept-5-en-2-one; 6-methyl-5-hepten-2-one; 6-methylhept-5-en-2-one; 6-methylheptan-5-ene-2-one; MHO; Methylheptenone; methylheptenone

KEGG C07287; MetaCyc CPD-7969; ChEBI 16310

Formed in:
- NAD + Sulcatol <=> NADH + H+ + Sulcatone (rxn03948, EC 1.1.1.260)
- H2O + Geranial <=> Acetaldehyde + Sulcatone (rxn22280)
- H2O + Neral <=> Acetaldehyde + Sulcatone (rxn22281)
- 2 O2 + Lycopene => Sulcatone + pseudoionone + (2E,4E,6E,8E,10E,12E,14E)-4,8,13-trimethylhexadeca-2,4,6,8,10,12,14-heptaenedial (rxn22865)
- 2 O2 + Lycopene => 2 Sulcatone + bixin aldehyde (rxn24714, EC 1.13.12.-)
Consumed in:
- NADPH + O2 + H+ + Sulcatone => H2O + NADP + 4-methylpent-3-en-1-yl acetate (rxn53778)